Curated chemical-gene interactions, Comparative Toxicogenomics Database (part 6 of 6)
Organism: Mus musculus

- the compound results in decreased positive regulation of mitochondrion organization, in Embryo, Mammalian, Fibroblasts, Cells, Cultured (PMID 27638049)
- ATF4 protein promotes the reaction [the compound results in decreased positive regulation of mitochondrion organization], in Embryo, Mammalian, Fibroblasts, Cells, Cultured (PMID 27638049)
- the compound affects positive regulation of mitophagy, in Liver, Cell Line, Tumor (PMID 38684648)
- the compound results in decreased positive regulation of multicellular organism growth (PMID 25542264)
- beta Carotene inhibits the reaction [the compound results in decreased positive regulation of multicellular organism growth] (PMID 25542264)
- the compound results in increased positive regulation of myeloid cell apoptotic process, in Myeloid-Derived Suppressor Cells (PMID 28454374)
- the compound results in increased positive regulation of myeloid cell differentiation, in Myeloid-Derived Suppressor Cells (PMID 28454374)
- the compound results in increased positive regulation of necroptotic process, in Liver, Cell Line, Tumor (PMID 38684648)
- the compound results in increased positive regulation of necrotic cell death, in Brain, Neurons (PMID 37402917)
- the compound inhibits the reaction [Lipopolysaccharides results in increased positive regulation of nitric oxide biosynthetic process], in Cells, Cultured (PMID 23106696)
- the compound inhibits the reaction [Lipopolysaccharides results in increased positive regulation of nitric oxide biosynthetic process], in Macrophages (PMID 23106696)
- the compound inhibits the reaction [Lipopolysaccharides results in increased positive regulation of nitric oxide mediated signal transduction], in Cells, Cultured (PMID 23106696)
- the compound inhibits the reaction [Lipopolysaccharides results in increased positive regulation of nitric oxide mediated signal transduction], in Macrophages (PMID 23106696)
- the compound results in decreased positive regulation of organ growth, in Liver (PMID 25542264)
- the compound results in decreased positive regulation of organ growth, in Kidney (PMID 25542264)
- beta Carotene inhibits the reaction [the compound results in decreased positive regulation of organ growth], in Liver (PMID 25542264)
- beta Carotene inhibits the reaction [the compound results in decreased positive regulation of organ growth], in Kidney (PMID 25542264)
- 2-(4-chlorophenoxy)-N-(4-(2-(4-chlorophenoxy)acetamido)cyclohexyl)acetamide inhibits the reaction [the compound results in increased positive regulation of PERK-mediated unfolded protein response], in Embryo, Mammalian, Fibroblasts, Cells, Cultured (PMID 27638049)
- 4,4'-Diisothiocyanostilbene-2,2'-Disulfonic Acid inhibits the reaction [the compound results in increased positive regulation of PERK-mediated unfolded protein response], in Embryo, Mammalian, Fibroblasts, Cells, Cultured (PMID 27638049)
- 4-phenylbutyric acid inhibits the reaction [the compound results in increased positive regulation of PERK-mediated unfolded protein response], in Embryo, Mammalian, Fibroblasts, Cells, Cultured (PMID 27638049)
- the compound results in increased positive regulation of PERK-mediated unfolded protein response, in Embryo, Mammalian, Fibroblasts, Cells, Cultured (PMID 27638049)
- ATF4 protein promotes the reaction [the compound results in increased positive regulation of PERK-mediated unfolded protein response], in Embryo, Mammalian, Fibroblasts, Cells, Cultured (PMID 27638049)
- Thapsigargin promotes the reaction [the compound results in increased positive regulation of PERK-mediated unfolded protein response], in Embryo, Mammalian, Fibroblasts, Cells, Cultured (PMID 27638049)
- the compound results in increased positive regulation of protein localization to nucleus, in Liver (PMID 35226250)
- [the compound results in increased positive regulation of protein localization to nucleus] which affects the localization of IGF2BP2 protein, in Liver (PMID 35226250)
- [the compound results in increased positive regulation of protein localization to nucleus] which affects the localization of METTL14 protein, in Liver (PMID 35226250)
- the compound results in increased positive regulation of protein phosphorylation, in Muscle Fibers, Skeletal, Cell Line (PMID 32184170)
- the compound results in increased positive regulation of protein targeting to membrane, in Embryo, Mammalian, Fibroblasts, Cells, Cultured (PMID 27638049)
- [the compound results in increased positive regulation of protein targeting to membrane] which affects the localization of RAC1 protein, in Embryo, Mammalian, Fibroblasts, Cells, Cultured (PMID 27638049)
- ATF4 protein promotes the reaction [the compound results in increased positive regulation of protein targeting to membrane], in Embryo, Mammalian, Fibroblasts, Cells, Cultured (PMID 27638049)
- ATF4 protein promotes the reaction [[the compound results in increased positive regulation of protein targeting to membrane] which affects the localization of RAC1 protein], in Embryo, Mammalian, Fibroblasts, Cells, Cultured (PMID 27638049)
- the compound results in increased positive regulation of protein targeting to mitochondrion, in Embryo, Mammalian, Fibroblasts, Cells, Cultured (PMID 27638049)
- [the compound results in increased positive regulation of protein targeting to mitochondrion] which affects the localization of BAX protein, in Embryo, Mammalian, Fibroblasts, Cells, Cultured (PMID 27638049)
- ATF4 protein promotes the reaction [the compound results in increased positive regulation of protein targeting to mitochondrion], in Embryo, Mammalian, Fibroblasts, Cells, Cultured (PMID 27638049)
- ATF4 protein promotes the reaction [[the compound results in increased positive regulation of protein targeting to mitochondrion] which affects the localization of BAX protein], in Embryo, Mammalian, Fibroblasts, Cells, Cultured (PMID 27638049)
- 2-aminoethyl diphenylborinate inhibits the reaction [the compound results in increased positive regulation of reactive oxygen species biosynthetic process], in Embryo, Mammalian, Fibroblasts, Mitochondria (PMID 27638049)
- 4,4'-Diisothiocyanostilbene-2,2'-Disulfonic Acid inhibits the reaction [the compound results in increased positive regulation of reactive oxygen species biosynthetic process], in Embryo, Mammalian, Fibroblasts, Mitochondria (PMID 27638049)
- the compound results in increased positive regulation of reactive oxygen species biosynthetic process, in Liver (PMID 25815309)
- the compound results in increased positive regulation of reactive oxygen species biosynthetic process, in Embryo, Mammalian, Fibroblasts, Mitochondria (PMID 27638049)
- the compound results in increased positive regulation of reactive oxygen species biosynthetic process, in Hepatocytes, Cell Line (PMID 29095437)
- the compound results in increased positive regulation of reactive oxygen species biosynthetic process, in Liver, Cell Line, Tumor (PMID 38684648)
- ATF4 protein promotes the reaction [the compound results in increased positive regulation of reactive oxygen species biosynthetic process], in Embryo, Mammalian, Fibroblasts, Mitochondria (PMID 27638049)
- Deoxyglucose promotes the reaction [Metformin inhibits the reaction [the compound results in increased positive regulation of reactive oxygen species biosynthetic process]], in Hepatocytes, Cell Line (PMID 29095437)
- Glucose deficiency inhibits the reaction [the compound results in increased positive regulation of reactive oxygen species biosynthetic process], in Hepatocytes, Cell Line (PMID 29095437)
- Lutein inhibits the reaction [the compound results in increased positive regulation of reactive oxygen species biosynthetic process], in Liver (PMID 25815309)
- Metformin inhibits the reaction [the compound results in increased positive regulation of reactive oxygen species biosynthetic process], in Hepatocytes, Cell Line (PMID 29095437)
- Rotenone inhibits the reaction [the compound results in increased positive regulation of reactive oxygen species biosynthetic process], in Hepatocytes, Cell Line (PMID 29095437)
- the compound results in decreased positive regulation of regulatory T cell differentiation, in T-Lymphocytes (PMID 28454374)
- the compound results in increased positive regulation of release of cytochrome c from mitochondria, in Embryo, Mammalian, Fibroblasts, Cells, Cultured (PMID 27638049)
- ATF4 protein promotes the reaction [the compound results in increased positive regulation of release of cytochrome c from mitochondria], in Embryo, Mammalian, Fibroblasts, Cells, Cultured (PMID 27638049)
- acetovanillone inhibits the reaction [the compound results in increased positive regulation of superoxide anion generation], in Embryo, Mammalian, Fibroblasts, Cells, Cultured (PMID 27638049)
- the compound results in increased positive regulation of superoxide anion generation, in Embryo, Mammalian, Fibroblasts, Cells, Cultured (PMID 27638049)
- ATF4 protein promotes the reaction [the compound results in increased positive regulation of superoxide anion generation], in Embryo, Mammalian, Fibroblasts, Cells, Cultured (PMID 27638049)
- manganese(III)-tetrakis(4-benzoic acid)porphyrin inhibits the reaction [the compound results in increased positive regulation of superoxide anion generation], in Embryo, Mammalian, Fibroblasts, Cells, Cultured (PMID 27638049)
- the compound results in decreased positive regulation of superoxide dismutase activity, in Kidney (PMID 25542264)
- the compound results in decreased positive regulation of superoxide dismutase activity, in Liver (PMID 25542264)
- beta Carotene inhibits the reaction [the compound results in decreased positive regulation of superoxide dismutase activity], in Liver (PMID 25542264)
- beta Carotene inhibits the reaction [the compound results in decreased positive regulation of superoxide dismutase activity], in Kidney (PMID 25542264)
- the compound results in increased positive regulation of T cell proliferation, in T-Lymphocytes (PMID 28454374)
- the compound inhibits the reaction [Lipopolysaccharides results in increased positive regulation of tyrosine phosphorylation of STAT protein], in Macrophages (PMID 23106696)
- the compound inhibits the reaction [Lipopolysaccharides results in increased positive regulation of tyrosine phosphorylation of STAT protein], in Cells, Cultured (PMID 23106696)
- the compound results in increased positive regulation of vascular permeability, in Aorta (PMID 31274337)
- the compound results in increased positive regulation of vascular permeability, in Colon (PMID 31274337)
- the compound results in increased positive regulation of vascular permeability, in Foot (PMID 31274337)
- the compound results in increased proteasome-mediated ubiquitin-dependent protein catabolic process, in Myocytes, Cardiac, Cell Line (PMID 24801902)
- the compound results in increased protein catabolic process, in Cells, Cultured (PMID 23430110)
- the compound results in increased protein catabolic process, in Macrophages (PMID 23430110)
- the compound results in increased protein-containing complex assembly, in Embryo, Mammalian, Fibroblasts, Cells, Cultured (PMID 27638049)
- ATF4 protein promotes the reaction [the compound results in increased protein-containing complex assembly], in Embryo, Mammalian, Fibroblasts, Cells, Cultured (PMID 27638049)
- Acetylcysteine inhibits the reaction [[the compound affects protein import into nucleus] which results in increased import of TFEB protein], in RAW 264.7 Cells (PMID 33462182)
- the compound affects protein import into nucleus, in RAW 264.7 Cells (PMID 33462182)
- [the compound affects protein import into nucleus] which results in increased import of TFEB protein, in RAW 264.7 Cells (PMID 33462182)
- the compound results in increased protein K48-linked ubiquitination, in Myocytes, Cardiac, Cell Line (PMID 24801902)
- the compound results in increased protein K63-linked ubiquitination, in Myocytes, Cardiac, Cell Line (PMID 24801902)
- 2-(4-morpholinyl)-8-phenyl-4H-1-benzopyran-4-one promotes the reaction [the compound results in increased protein lipidation], in RAW 264.7 Cells (PMID 33462182)
- 3-methyladenine inhibits the reaction [the compound results in increased protein lipidation], in RAW 264.7 Cells (PMID 33462182)
- Acetylcysteine inhibits the reaction [the compound results in increased protein lipidation], in RAW 264.7 Cells (PMID 33462182)
- the compound affects protein lipidation, in Sinus of Valsalva (PMID 33462182)
- the compound affects the reaction [lipopolysaccharide, E coli O55-B5 affects protein lipidation], in RAW 264.7 Cells (PMID 33462182)
- the compound results in increased protein lipidation, in Spermatogonia, Cell Line, Transformed (PMID 31846860)
- the compound results in increased protein lipidation, in RAW 264.7 Cells (PMID 33462182)
- Sirolimus promotes the reaction [the compound results in increased protein lipidation], in RAW 264.7 Cells (PMID 33462182)
- TFEB protein affects the reaction [the compound results in increased protein lipidation], in RAW 264.7 Cells (PMID 33462182)
- the compound results in increased protein oxidation, in Ovary (PMID 32781346)
- Acetylcysteine inhibits the reaction [the compound inhibits the reaction [anthrax toxin results in increased pyroptosis]], in Macrophages, Cell Line (PMID 24337744)
- the compound inhibits the reaction [anthrax toxin results in increased pyroptosis], in Bone Marrow, Cells, Cultured (PMID 24337744)
- the compound inhibits the reaction [anthrax toxin results in increased pyroptosis], in Macrophages, Cell Line (PMID 24337744)
- the compound results in increased pyroptosis, in Liver, Hepatocytes (PMID 30237538)
- Taurine inhibits the reaction [the compound results in increased pyroptosis], in Liver, Hepatocytes (PMID 30237538)
- the compound results in decreased pyruvate biosynthetic process, in Liver (PMID 24091382)
- the compound results in increased reactive oxygen species biosynthetic process, in RAW 264.7 Cells, Mitochondria (PMID 27461142)
- the compound results in increased reactive oxygen species biosynthetic process, in Myocardium (PMID 29867492)
- the compound results in increased reactive oxygen species biosynthetic process, in Myocytes, Cardiac, Mitochondria (PMID 29867492)
- the compound results in increased reactive oxygen species biosynthetic process, in Lung (PMID 28803342)
- Melatonin inhibits the reaction [the compound results in increased reactive oxygen species biosynthetic process], in Lung (PMID 28803342)
- salvianolic acid A inhibits the reaction [the compound results in increased reactive oxygen species biosynthetic process], in Myocytes, Cardiac, Mitochondria (PMID 29867492)
- 18alpha,20beta-hydroxy-11-oxo-norolean-12-en-3beta-yl-2-O-beta-D-glucopyranurosyl-alpha-D-glucopyranosiduronate magnesium tetrahydrate inhibits the reaction [[the compound affects reactive oxygen species metabolic process] which results in increased abundance of Reactive Oxygen Species], in Heart, Intracellular Space (PMID 33603344)
- 18alpha,20beta-hydroxy-11-oxo-norolean-12-en-3beta-yl-2-O-beta-D-glucopyranurosyl-alpha-D-glucopyranosiduronate magnesium tetrahydrate inhibits the reaction [[the compound affects reactive oxygen species metabolic process] which results in increased abundance of Reactive Oxygen Species], in Kidney (PMID 35317438)
- 18alpha,20beta-hydroxy-11-oxo-norolean-12-en-3beta-yl-2-O-beta-D-glucopyranurosyl-alpha-D-glucopyranosiduronate magnesium tetrahydrate inhibits the reaction [[the compound affects reactive oxygen species metabolic process] which results in increased abundance of Reactive Oxygen Species], in Liver (PMID 33846815)
- Acetylcysteine inhibits the reaction [[the compound affects reactive oxygen species metabolic process] which results in increased abundance of Reactive Oxygen Species], in RAW 264.7 Cells (PMID 33462182)
- Acetylcysteine inhibits the reaction [the compound results in increased reactive oxygen species metabolic process], in Neurons, Cell Line, Tumor (PMID 24157283)
- the compound affects reactive oxygen species metabolic process, in Kidney (PMID 35317438)
- the compound affects reactive oxygen species metabolic process, in Hypothalamus, Mitochondria (PMID 32112876)
- the compound affects reactive oxygen species metabolic process, in Pituitary Gland, Mitochondria (PMID 32112876)
- the compound affects reactive oxygen species metabolic process, in Testis, Mitochondria (PMID 32112876)
- the compound affects reactive oxygen species metabolic process, in Spermatozoa, Mitochondria (PMID 32112876)
- the compound affects reactive oxygen species metabolic process, in Spermatogonia, Cell Line, Transformed (PMID 31846860)
- the compound affects reactive oxygen species metabolic process, in Heart (PMID 34333357)
- the compound affects reactive oxygen species metabolic process, in Ovary, Mitochondria (PMID 32781346)
- the compound affects reactive oxygen species metabolic process, in RAW 264.7 Cells (PMID 33462182)
- the compound affects reactive oxygen species metabolic process, in Heart, Intracellular Space (PMID 33603344)
- the compound affects reactive oxygen species metabolic process, in Liver (PMID 33846815)
- [the compound affects reactive oxygen species metabolic process] which affects the abundance of Reactive Oxygen Species, in Ovary, Mitochondria (PMID 32781346)
- [the compound affects reactive oxygen species metabolic process] which results in increased abundance of Reactive Oxygen Species, in Hypothalamus, Mitochondria (PMID 32112876)
- [the compound affects reactive oxygen species metabolic process] which results in increased abundance of Reactive Oxygen Species, in Pituitary Gland, Mitochondria (PMID 32112876)
- [the compound affects reactive oxygen species metabolic process] which results in increased abundance of Reactive Oxygen Species, in Testis, Mitochondria (PMID 32112876)
- [the compound affects reactive oxygen species metabolic process] which results in increased abundance of Reactive Oxygen Species, in Spermatozoa, Mitochondria (PMID 32112876)
- [the compound affects reactive oxygen species metabolic process] which results in increased abundance of Reactive Oxygen Species, in Spermatogonia, Cell Line, Transformed (PMID 31846860)
- [the compound affects reactive oxygen species metabolic process] which results in increased abundance of Reactive Oxygen Species, in Heart (PMID 34333357)
- [the compound affects reactive oxygen species metabolic process] which results in increased abundance of Reactive Oxygen Species, in Kidney (PMID 35317438)
- [the compound affects reactive oxygen species metabolic process] which results in increased abundance of Reactive Oxygen Species, in RAW 264.7 Cells (PMID 33462182)
- [the compound affects reactive oxygen species metabolic process] which results in increased abundance of Reactive Oxygen Species, in Heart, Intracellular Space (PMID 33603344)
- [the compound affects reactive oxygen species metabolic process] which results in increased abundance of Reactive Oxygen Species, in Liver (PMID 33846815)
- the compound results in increased reactive oxygen species metabolic process, in Neurons, Cell Line, Tumor (PMID 24157283)
- the compound results in increased reactive oxygen species metabolic process, in Liver (PMID 35088608)
- [the compound results in increased reactive oxygen species metabolic process] which results in increased abundance of Reactive Oxygen Species, in Liver (PMID 35088608)
- baicalin inhibits the reaction [[the compound results in increased reactive oxygen species metabolic process] which results in increased abundance of Reactive Oxygen Species], in Liver (PMID 35088608)
- baicalin promotes the reaction [[the compound affects reactive oxygen species metabolic process] which results in increased abundance of Reactive Oxygen Species], in Heart (PMID 34333357)
- the compound affects regulation of glycogen metabolic process, in Liver (PMID 25859628)
- Estradiol inhibits the reaction [the compound deficiency affects regulation of glycogen metabolic process], in Liver (PMID 25859628)
- the compound affects regulation of mitochondrial membrane potential, in Myocytes, Cardiac, Cell Line (PMID 24801902)
- the compound affects regulation of mitochondrial membrane potential, in RAW 264.7 Cells (PMID 27461142)
- the compound affects regulation of mitochondrial membrane potential, in Liver, Cell Line, Tumor (PMID 38684648)
- the compound affects regulation of mitochondrial membrane potential, in Myocytes, Cardiac (PMID 29867492)
- the compound affects regulation of mitochondrial membrane potential, in Ovary, Mitochondria (PMID 32781346)
- the compound results in decreased regulation of mitochondrial membrane potential, in B-Lymphocytes, Cell Line, Tumor (PMID 15761769)
- the compound results in decreased regulation of mitochondrial membrane potential, in Fibroblasts, Cells, Cultured (PMID 20408844)
- salvianolic acid A inhibits the reaction [the compound affects regulation of mitochondrial membrane potential], in Myocytes, Cardiac (PMID 29867492)
- the compound results in decreased regulation of organ growth, in Lung (PMID 17512576)
- the compound results in increased release of cytochrome c from mitochondria, in Neurons, Cell Line, Tumor (PMID 24157283)
- the compound results in increased release of cytochrome c from mitochondria, in RAW 264.7 Cells (PMID 27461142)
- [the compound results in increased release of cytochrome c from mitochondria] which affects the localization of BAX protein, in RAW 264.7 Cells (PMID 27461142)
- the compound results in increased release of sequestered calcium ion into cytosol by endoplasmic reticulum, in RAW 264.7 Cells (PMID 27461142)
- the compound results in increased response to arsenic-containing substance, in Liver (PMID 24091382)
- the compound affects seminiferous tubule development, in Seminiferous Tubules (PMID 32112876)
- the compound results in decreased serotonin biosynthetic process, in Cerebrum (PMID 23518225)
- the compound results in decreased serotonin biosynthetic process, in Cerebellum (PMID 23518225)
- the compound results in decreased serotonin biosynthetic process from tryptophan, in Cerebrum (PMID 23392890)
- the compound results in decreased serotonin biosynthetic process from tryptophan, in Cerebellum (PMID 23392890)
- [the compound results in decreased serotonin biosynthetic process from tryptophan] which results in decreased abundance of Serotonin, in Cerebrum (PMID 23392890)
- [the compound results in decreased serotonin biosynthetic process from tryptophan] which results in decreased abundance of Serotonin, in Cerebellum (PMID 23392890)
- Taurine inhibits the reaction [the compound results in decreased serotonin biosynthetic process from tryptophan], in Cerebellum (PMID 23392890)
- Taurine inhibits the reaction [[the compound results in decreased serotonin biosynthetic process from tryptophan] which results in decreased abundance of Serotonin], in Cerebellum (PMID 23392890)
- the compound affects short-chain fatty acid biosynthetic process, in Feces (PMID 36473683)
- [the compound affects short-chain fatty acid biosynthetic process] which results in decreased abundance of Acetates, in Feces (PMID 36473683)
- [the compound affects short-chain fatty acid biosynthetic process] which results in decreased abundance of Butyrates, in Feces (PMID 36473683)
- [the compound affects short-chain fatty acid biosynthetic process] which results in decreased abundance of Fatty Acids, Volatile, in Feces (PMID 36473683)
- [the compound affects short-chain fatty acid biosynthetic process] which results in decreased abundance of Propionates, in Feces (PMID 36473683)
- [the compound results in increased abundance of arsenite] which affects short-chain fatty acid metabolic process, in Feces (PMID 36791901)
- [[the compound results in increased abundance of arsenite] which affects short-chain fatty acid metabolic process] which results in decreased abundance of Acetic Acid, in Feces (PMID 36791901)
- [[the compound results in increased abundance of arsenite] which affects short-chain fatty acid metabolic process] which results in decreased abundance of Butyric Acid, in Feces (PMID 36791901)
- [[the compound results in increased abundance of arsenite] which affects short-chain fatty acid metabolic process] which results in decreased abundance of propionic acid, in Feces (PMID 36791901)
- the compound affects spermatid development, in Epididymis, Spermatozoa (PMID 32112876)
- the compound results in decreased spermatogenesis, in Seminiferous Tubules (PMID 18630931, 32112876)
- the compound results in decreased spermatogenesis, in Testis (PMID 28956719)
- the compound affects sperm motility, in Epididymis (PMID 32112876)
- the compound affects sphingomyelin metabolic process, in Spermatogonia, Cell Line, Transformed (PMID 31846860)
- the compound results in decreased succinate dehydrogenase activity, in Ovary, Mitochondria (PMID 32781346)
- the compound results in increased superoxide anion generation, in T-Lymphocytes, Cell Line, Tumor (PMID 25410152)
- 18alpha,20beta-hydroxy-11-oxo-norolean-12-en-3beta-yl-2-O-beta-D-glucopyranurosyl-alpha-D-glucopyranosiduronate magnesium tetrahydrate inhibits the reaction [the compound results in decreased superoxide dismutase activity], in Serum (PMID 33603344, 33846815, 35317438)
- 18alpha,20beta-hydroxy-11-oxo-norolean-12-en-3beta-yl-2-O-beta-D-glucopyranurosyl-alpha-D-glucopyranosiduronate magnesium tetrahydrate inhibits the reaction [the compound results in decreased superoxide dismutase activity], in Kidney (PMID 35317438)
- the compound affects the reaction [1,2-Dimethylhydrazine affects superoxide dismutase activity], in Colon (PMID 30090573)
- the compound results in decreased superoxide dismutase activity, in Liver (PMID 31473893)
- the compound results in decreased superoxide dismutase activity, in Kidney (PMID 35317438)
- the compound results in decreased superoxide dismutase activity, in Testis (PMID 25966753, 26187899)
- the compound results in decreased superoxide dismutase activity, in Lung (PMID 32683294)
- the compound results in decreased superoxide dismutase activity, in Serum (PMID 33603344, 33846815, 34333357)
- baicalin inhibits the reaction [the compound results in decreased superoxide dismutase activity], in Serum (PMID 34333357)
- Grape Seed Proanthocyanidins inhibits the reaction [the compound results in decreased superoxide dismutase activity], in Testis (PMID 25966753)
- Lutein inhibits the reaction [the compound results in decreased superoxide dismutase activity], in Testis (PMID 26187899)
- the compound results in decreased synaptic vesicle localization, in Brain (PMID 23392890)
- Taurine inhibits the reaction [the compound results in decreased synaptic vesicle localization], in Brain (PMID 23392890)
- the compound results in increased taurine biosynthetic process, in Liver (PMID 24091382)
- the compound affects transport, in Intestines (PMID 36473683)
- [the compound affects transport] which results in increased transport of fluorescein isothiocyanate dextran, in Intestines (PMID 36473683)
- Butyrates inhibits the reaction [[the compound affects transport] which results in increased transport of fluorescein isothiocyanate dextran], in Intestines (PMID 36473683)
- the compound inhibits the reaction [Lipopolysaccharides results in increased TRIF-dependent toll-like receptor signaling pathway], in Cells, Cultured (PMID 23106696)
- the compound inhibits the reaction [Lipopolysaccharides results in increased TRIF-dependent toll-like receptor signaling pathway], in Macrophages (PMID 23106696)
- the compound results in increased triglyceride biosynthetic process, in Liver (PMID 24091382, 30237538)
- the compound affects triglyceride metabolic process, in Spermatogonia, Cell Line, Transformed (PMID 31846860)
- the compound inhibits the reaction [[[APOE protein affects the susceptibility to Dietary Fats] which affects triglyceride metabolic process] which affects the abundance of Triglycerides], in Serum (PMID 38237221)
- the compound affects tyrosine metabolic process, in Spermatogonia, Cell Line, Transformed (PMID 31846860)
- the compound results in decreased visual learning (PMID 34050381)
- Resveratrol inhibits the reaction [the compound results in decreased visual learning] (PMID 34050381)

Compound: Arsenic Trioxide (MeSH D000077237)
